MNXR161696: Phospholipid: diacylglycerol acyltransferase (14:0/20:5(5Z,8Z,11Z,14Z,17Z)/14:0)

Reaction: 1,2-Diacyl-sn-glycerol(14:0/20:5(5Z,8Z,11Z,14Z,17Z)) + Phosphatidylcholine(18:1(9Z)/14:0) = 1-18:1(9Z)-2-lysophosphatidylcholine + Triacylglycerol (14:0/20:5(5Z,8Z,11Z,14Z,17Z)/14:0)
Not balanced or not checked.
Compounds:
- 1,2-Diacyl-sn-glycerol(14:0/20:5(5Z,8Z,11Z,14Z,17Z)) (MNXM1091508; biggM:12dgr140205n3)
- Phosphatidylcholine(18:1(9Z)/14:0) (MNXM1093762; biggM:pc1819Z140)
- 1-18:1(9Z)-2-lysophosphatidylcholine (MNXM1091652; biggM:1agpc181)
- Triacylglycerol (14:0/20:5(5Z,8Z,11Z,14Z,17Z)/14:0) (MNXM1094162; biggM:tag140205n3140)

The same reaction in each source database:
- BiGG PLDAGAT_MYRS_EPA_MYRS_PC_5_c (Phospholipid: diacylglycerol acyltransferase (14:0/20:5(5Z,8Z,11Z,14Z,17Z)/14:0)): 1-18:1(9Z)-2-lysophosphatidylcholine + Triacylglycerol (14:0/20:5(5Z,8Z,11Z,14Z,17Z)/14:0) = 1,2-Diacyl-sn-glycerol(14:0/20:5(5Z,8Z,11Z,14Z,17Z)) + Phosphatidylcholine(18:1(9Z)/14:0)
